Class: protein

Ligands:
1. Approved drug: tipiracil (inhibitor, inhibition; sars-cov-2; PMID 33564093)

Target: CoV Non-structural protein 15
Family: Coronavirus (CoV) proteins